ASB4: pathway-derived functional interactions
Reactome functional interaction network. Organism: Homo sapiens.

- ASB4 is acted on by [catalysis] COPS2, COPS3, COPS4, COPS5, COPS6, COPS7A, COPS7B, COPS8, GPS1.
- ASB4 is functionally linked, without direction, to [same complex, shared input] CAND1, CCDC22, COMMD1, DCUN1D1, NEDD8, UBE2F.
- ASB4 is functionally linked, without direction, to [same complex] CUL5, ELOB, ELOC, RNF7.